Organism: Homo sapiens
Source: DIANA-TarBase

Experimentally supported targets (34):
AHNAK, ANKRD17, ARHGAP35, ARMCX3, CIZ1, DCAF1, DNAJC5G, DNMT3A, EIF5, FAM168B, FOXK1, FOXK2, GLO1, GZF1, H1-4, H2AC8, H3C4, HSPA5, HTT, JUNB, KCNH3, KMT2A, MCCC1, MEF2D, NCOA4,
PLXNB3, RHOB, SERPINH1, SNHG32, SPTBN1, TBC1D9B, TUBB2A, ZCCHC2, ZSWIM8

microRNA: hsa-miR-191-3p
